SAD1 (SGD:S000001901)
Organism: Saccharomyces cerevisiae S288C
Type: Gene Ontology causal activity model

Annotated activities:
- SAD1 acts in spliceosomal complex assembly [direct assay: PMID 24681967]
- SAD1 acts in mRNA splicing, via spliceosome [direct assay: PMID 10022888]
- SAD1 has zinc ion binding [automatically integrated combinatorial: PMID 30358795]
Other statements:
- SAD1 (located in nucleus) [direct assay: PMID 10022888]